Pathway: phospholipid metabolism
Organism: Bos taurus (Bovine)

Class: Lipid metabolism

Member: Lysophospholipid acyltransferase 5, gene LPCAT3, UniProt Q3SZL3, EC 2.3.1.-, 2.3.1.23, 2.3.1.n7, 2.3.1.n6
  a 1-acyl-sn-glycero-3-phosphocholine + an acyl-CoA => a 1,2-diacyl-sn-glycero-3-phosphocholine + CoA [RHEA:12937]
  a 1-acyl-sn-glycero-3-phosphoethanolamine + an acyl-CoA => a 1,2-diacyl-sn-glycero-3-phosphoethanolamine + CoA [RHEA:32995]
  a 1-acyl-sn-glycero-3-phospho-L-serine + an acyl-CoA => a 1,2-diacyl-sn-glycero-3-phospho-L-serine + CoA [RHEA:33191]
  (9Z,12Z)-octadecadienoyl-CoA + a 1-acyl-sn-glycero-3-phosphocholine => 1-acyl-2-(9Z,12Z)-octadecadienoyl-sn-glycero-3-phosphocholine + CoA [RHEA:37563]
  a 1-acyl-sn-glycero-3-phosphocholine + (5Z,8Z,11Z,14Z)-eicosatetraenoyl-CoA => 1-acyl-2-(5Z,8Z,11Z,14Z-eicosatetraenoyl)-sn-glycero-3-phosphocholine + CoA [RHEA:37559]
  dodecanoyl-CoA + 1-hexadecanoyl-sn-glycero-3-phosphocholine => 1-hexadecanoyl-2-dodecanoyl-sn-glycero-3-phosphocholine + CoA [RHEA:37515]
  octadecanoyl-CoA + 1-hexadecanoyl-sn-glycero-3-phosphocholine => 1-hexadecanoyl-2-octadecanoyl-sn-glycero-3-phosphocholine + CoA [RHEA:35987]
  1-dodecanoyl-sn-glycero-3-phosphocholine + hexadecanoyl-CoA => 1-dodecanoyl-2-hexadecanoyl-sn-glycero-3-phosphocholine + CoA [RHEA:37511]
  1-tetradecanoyl-sn-glycero-3-phosphocholine + hexadecanoyl-CoA => 1-tetradecanoyl-2-hexadecanoyl-sn-glycero-3-phosphocholine + CoA [RHEA:37655]
  1-hexadecanoyl-sn-glycero-3-phosphocholine + hexadecanoyl-CoA => 1,2-dihexadecanoyl-sn-glycero-3-phosphocholine + CoA [RHEA:35983]
  1-octadecanoyl-sn-glycero-3-phosphocholine + hexadecanoyl-CoA => 1-octadecanoyl-2-hexadecanoyl-sn-glycero-3-phosphocholine + CoA [RHEA:37527]
  1-(9Z-octadecenoyl)-sn-glycero-3-phosphocholine + hexadecanoyl-CoA => 1-(9Z-octadecenoyl)-2-hexadecanoyl-sn-glycero-3-phosphocholine + CoA [RHEA:37383]
  (9Z)-hexadecenoyl-CoA + 1-hexadecanoyl-sn-glycero-3-phosphocholine => 1-hexadecanoyl-2-(9Z-hexadecenoyl)-sn-glycero-3-phosphocholine + CoA [RHEA:37207]
  1-hexadecanoyl-sn-glycero-3-phosphocholine + (9Z)-octadecenoyl-CoA => 1-hexadecanoyl-2-(9Z-octadecenoyl)-sn-glycero-3-phosphocholine + CoA [RHEA:35991]
  (9Z,12Z)-octadecadienoyl-CoA + 1-hexadecanoyl-sn-glycero-3-phosphocholine => 1-hexadecanoyl-2-(9Z,12Z-octadecadienoyl)-sn-glycero-3-phosphocholine + CoA [RHEA:35995]
  1-dodecanoyl-sn-glycero-3-phosphocholine + (5Z,8Z,11Z,14Z)-eicosatetraenoyl-CoA => 1-dodecanoyl-2-(5Z,8Z,11Z,14Z)-eicosatetraenoyl-sn-glycero-3-phosphocholine + CoA [RHEA:37483]
  (5Z,8Z,11Z,14Z)-eicosatetraenoyl-CoA + 1-hexadecanoyl-sn-glycero-3-phosphocholine => 1-hexadecanoyl-2-(5Z,8Z,11Z,14Z-eicosatetraenoyl)-sn-glycero-3-phosphocholine + CoA [RHEA:35999]
  1-octadecanoyl-sn-glycero-3-phosphocholine + (5Z,8Z,11Z,14Z)-eicosatetraenoyl-CoA => 1-octadecanoyl-2-(5Z,8Z,11Z,14Z-eicosatetraenoyl)-sn-glycero-3-phosphocholine + CoA [RHEA:37479]
  1-eicosanoyl-sn-glycero-3-phosphocholine + (5Z,8Z,11Z,14Z)-eicosatetraenoyl-CoA => 1-eicosanoyl-2-(5Z,8Z,11Z,14Z)-eicosatetraenoyl-sn-glycero-3-phosphocholine + CoA [RHEA:37487]
  1-(9Z-octadecenoyl)-sn-glycero-3-phosphocholine + (9Z)-octadecenoyl-CoA => 1,2-di-(9Z-octadecenoyl)-sn-glycero-3-phosphocholine + CoA [RHEA:37387]
  1-(9Z-octadecenoyl)-sn-glycero-3-phosphocholine + (9Z,12Z)-octadecadienoyl-CoA => 1-(9Z)-octadecenoyl-2-(9Z,12Z)-octadecadienoyl-sn-glycero-3-phosphocholine + CoA [RHEA:37391]
  1-(9Z-octadecenoyl)-sn-glycero-3-phosphocholine + (5Z,8Z,11Z,14Z)-eicosatetraenoyl-CoA => 1-(9Z)-octadecenoyl-2-(5Z,8Z,11Z,14Z)-icosatetraenoyl-sn-glycero-3-phosphocholine + CoA [RHEA:37395]
  a 1-acyl-sn-glycero-3-phosphoethanolamine + (9Z,12Z)-octadecadienoyl-CoA => 1-acyl-2-(9Z,12Z)-octadecadienoyl-sn-glycero-3-phosphoethanolamine + CoA [RHEA:37579]
  1-(9Z-octadecenoyl)-sn-glycero-3-phosphoethanolamine + (9Z,12Z)-octadecadienoyl-CoA => 1-(9Z)-octadecenoyl-2-(9Z,12Z)-octadecadienoyl-sn-glycero-3-phosphoethanolamine + CoA [RHEA:37503]
  1-(10Z-heptadecenoyl)-sn-glycero-3-phosphoethanolamine + (9Z,12Z)-octadecadienoyl-CoA => 1-(10Z-heptadecenoyl)-2-(9Z,12Z-octadecadienoyl)-sn-glycero-3-phosphoethanolamine + CoA [RHEA:64228]
  a 1-acyl-sn-glycero-3-phosphoethanolamine + (5Z,8Z,11Z,14Z)-eicosatetraenoyl-CoA => 1-acyl-2-(5Z,8Z,11Z,14Z)-eicosatetraenoyl-sn-glycero-3-phosphoethanolamine + CoA [RHEA:37575]
  1-hexadecanoyl-sn-glycero-3-phosphoethanolamine + (5Z,8Z,11Z,14Z)-eicosatetraenoyl-CoA => 1-hexadecanoyl-2-(5Z,8Z,11Z,14Z-eicosatetraenoyl)-sn-glycero-3-phosphoethanolamine + CoA [RHEA:36023]
  1-(9Z-octadecenoyl)-sn-glycero-3-phosphoethanolamine + (5Z,8Z,11Z,14Z)-eicosatetraenoyl-CoA => 1-(9Z)-octadecenoyl-2-(5Z,8Z,11Z,14Z)-eicosatetraenoyl-sn-glycero-3-phosphoethanolamine + CoA [RHEA:37495]
  1-(10Z-heptadecenoyl)-sn-glycero-3-phosphoethanolamine + (5Z,8Z,11Z,14Z)-eicosatetraenoyl-CoA => 1-(10Z-heptadecenoyl)-2-(5Z,8Z,11Z,14Z-eicosatetraenoyl)-sn-glycero-3-phosphoethanolamine + CoA [RHEA:64204]
  a 1-O-(1Z-alkenyl)-sn-glycero-3-phosphoethanolamine + (5Z,8Z,11Z,14Z)-eicosatetraenoyl-CoA => 1-O-(1Z)-alkenyl-2-(5Z,8Z,11Z,14Z)-eicosatetraenoyl-sn-glycero-3-phosphoethanolamine + CoA [RHEA:37635]
  a 1-acyl-sn-glycero-3-phospho-L-serine + (9Z,12Z)-octadecadienoyl-CoA => 1-acyl-2-(9Z,12Z-octadecadienoyl)-sn-glycero-3-phospho-L-serine + CoA [RHEA:37567]
  a 1-acyl-sn-glycero-3-phospho-L-serine + (5Z,8Z,11Z,14Z)-eicosatetraenoyl-CoA => 1-acyl-2-(5Z,8Z,11Z,14Z-eicosatetraenoyl)-sn-glycero-3-phospho-L-serine + CoA [RHEA:37571]
  1-hexadecanoyl-sn-glycero-3-phospho-L-serine + (9Z)-octadecenoyl-CoA => 1-hexadecanoyl-2-(9Z-octadecenoyl)-sn-glycero-3-phospho-L-serine + CoA [RHEA:37531]
  1-(9Z-octadecenoyl)-sn-glycero-3-phospho-L-serine + (9Z)-octadecenoyl-CoA => 1,2-di-(9Z)-octadecenoyl-sn-glycero-3-phospho-L-serine + CoA [RHEA:37407]
  1-hexadecanoyl-sn-glycero-3-phospho-L-serine + (9Z,12Z)-octadecadienoyl-CoA => 1-hexadecanoyl-2-(9Z,12Z-octadecadienoyl)-sn-glycero-3-phospho-L-serine + CoA [RHEA:37535]
  1-(9Z-octadecenoyl)-sn-glycero-3-phospho-L-serine + (9Z,12Z)-octadecadienoyl-CoA => 1-(9Z-octadecenoyl)-2-(9Z,12Z-octadienoyl)-sn-glycero-3-phospho-L-serine + CoA [RHEA:37375]
  1-hexadecanoyl-sn-glycero-3-phospho-L-serine + (5Z,8Z,11Z,14Z)-eicosatetraenoyl-CoA => 1-hexadecanoyl-2-(5Z,8Z,11Z,14Z-eicosatetraenoyl)-sn-glycero-3-phospho-L-serine + CoA [RHEA:37539]
  1-(9Z-octadecenoyl)-sn-glycero-3-phospho-L-serine + (5Z,8Z,11Z,14Z)-eicosatetraenoyl-CoA => 1-(9Z-octadecenoyl)-2-(5Z,8Z,11Z,14Z-eicosatetraenoyl)-sn-glycero-3-phospho-L-serine + CoA [RHEA:37379]
  Location: Endoplasmic reticulum membrane; Multi-pass membrane protein
  Function: Lysophospholipid O-acyltransferase (LPLAT) that catalyzes the reacylation step of the phospholipid remodeling process also known as the Lands cycle. Catalyzes transfer of the fatty acyl chain from fatty acyl-CoA to 1-acyl lysophospholipid to form various classes of phospholipids. Converts 1-acyl lysophosphatidylcholine (LPC) into phosphatidylcholine (PC) (LPCAT activity), 1-acyl lysophosphatidylserine (LPS) into phosphatidylserine (PS) (LPSAT activity) and 1-acyl lysophosphatidylethanolamine (LPE) into phosphatidylethanolamine (PE) (LPEAT activity). Favors polyunsaturated fatty acyl-CoAs as acyl donors compared to saturated fatty acyl-CoAs (By similarity). Has higher activity for LPC acyl acceptors compared to LPEs and LPSs. Can also transfer the fatty acyl chain from fatty acyl-CoA to 1-O-alkyl lysophospholipid or 1-O-alkenyl lysophospholipid with lower efficiency. Acts as a major LPC O-acyltransferase in liver and intestine. As a component of the liver X receptor/NR1H3 or NR1H2 signaling pathway, mainly catalyzes the incorporation of arachidonate into PCs of endoplasmic reticulum (ER) membranes, increasing membrane dynamics and enabling triacylglycerols transfer to nascent very low-density lipoprotein (VLDL) particles. Promotes processing of sterol regulatory protein SREBF1 in hepatocytes, likely by facilitating the translocation of SREBF1-SCAP complex from ER to the Golgi apparatus. Participates in mechanisms by which the liver X receptor/NR1H3 or NR1H2 signaling pathway counteracts lipid-induced ER stress response and inflammation. Down-regulates hepatic inflammation by limiting arachidonic acid availability for synthesis of inflammatory eicosanoids, such as prostaglandins. In enterocytes, acts as a component of a gut-brain feedback loop that coordinates dietary lipid absorption and food intake. Regulates the abundance of PCs containing linoleate and arachidonate in enterocyte membranes, enabling passive diffusion of fatty acids and cholesterol across the membrane for efficient chylomicron assembly. In the intestinal crypt, acts as a component of dietary-responsive phospholipid-cholesterol axis, regulating the biosynthesis of cholesterol and its mitogenic effects on intestinal stem cells (By similarity).
  Evidence for the pathway: by similarity
Member: Membrane-bound acylglycerophosphatidylinositol O-acyltransferase MBOAT7, gene MBOAT7, UniProt Q0VCY6, EC 2.3.1.-
  a 1-acyl-sn-glycero-3-phospho-(1D-myo-inositol) + an acyl-CoA => a 1,2-diacyl-sn-glycero-3-phospho-(1D-myo-inositol) + CoA [RHEA:33195]
  a 1-acyl-sn-glycero-3-phospho-(1D-myo-inositol) + (5Z,8Z,11Z,14Z)-eicosatetraenoyl-CoA => a 1-acyl-2-(5Z,8Z,11Z,14Z-eicosatetraenoyl)-sn-glycero-3-phospho-(1D-myo-inositol) + CoA [RHEA:37015]
  (5Z,8Z,11Z,14Z)-eicosatetraenoyl-CoA + 1-hexadecanoyl-sn-glycero-3-phosphocholine => 1-hexadecanoyl-2-(5Z,8Z,11Z,14Z-eicosatetraenoyl)-sn-glycero-3-phosphocholine + CoA [RHEA:35999]
  1-octadecanoyl-sn-glycero-3-phospho-(1D-myo-inositol) + (5Z,8Z,11Z,14Z)-eicosatetraenoyl-CoA => 1-octadecanoyl-2-(5Z,8Z,11Z,14Z-eicosatetraenoyl)-sn-glycero-3-phospho-(1D-myo-inositol) + CoA [RHEA:36835]
  Location: Endoplasmic reticulum membrane; Multi-pass membrane protein
  Function: Acyltransferase which catalyzes the transfer of an acyl group from an acyl-CoA to a lysophosphatidylinositol (1-acylglycerophosphatidylinositol or LPI) leading to the production of a phosphatidylinositol (1,2-diacyl-sn-glycero-3-phosphoinositol or PI) and participates in the reacylation step of the phospholipid remodeling pathway also known as the Lands cycle. Prefers arachidonoyl-CoA as the acyl donor, thus contributing to the regulation of free levels arachidonic acid in cell. In liver, participates in the regulation of triglyceride metabolism through the phosphatidylinositol acyl-chain remodeling regulation.
  Evidence for the pathway: by similarity
Member: Phospholipid phosphatase 2, gene PLPP2, UniProt Q2HJ61, EC 3.1.3.-, 3.1.3.4
  a 1,2-diacyl-sn-glycero-3-phosphate + H2O => a 1,2-diacyl-sn-glycerol + phosphate [RHEA:27429]
  1,2-dihexadecanoyl-sn-glycero-3-phosphate + H2O => 1,2-dihexadecanoyl-sn-glycerol + phosphate [RHEA:43236]
  1,2-di-(9Z-octadecenoyl)-sn-glycero-3-phosphate + H2O => 1,2-di-(9Z-octadecenoyl)-sn-glycerol + phosphate [RHEA:43244]
  a monoacyl-sn-glycero-3-phosphate + H2O => a monoacylglycerol + phosphate [RHEA:46736]
  (9Z)-octadecenoyl-sn-glycero-3-phosphate + H2O => (9Z-octadecenoyl)-glycerol + phosphate [RHEA:50884]
  sphing-4-enine 1-phosphate + H2O => sphing-4-enine + phosphate [RHEA:27518]
  an N-acylsphing-4-enine 1-phosphate + H2O => an N-acylsphing-4-enine + phosphate [RHEA:33743]
  N-(octanoyl)-sphing-4-enine-1-phosphate + H2O => N-octanoylsphing-4-enine + phosphate [RHEA:62040]
  N-(9Z-octadecenoyl)-ethanolamine phosphate + H2O => N-(9Z-octadecenoyl) ethanolamine + phosphate [RHEA:62160]
  Regulation: Magnesium-independent phospholipid phosphatase. Insensitive to N-ethylmaleimide.
  Location: Membrane; Multi-pass membrane protein. Cell membrane; Multi-pass membrane protein. Early endosome membrane; Multi-pass membrane protein. Endoplasmic reticulum membrane; Multi-pass membrane protein
  Function: Magnesium-independent phospholipid phosphatase that catalyzes the dephosphorylation of a variety of glycerolipid and sphingolipid phosphate esters including phosphatidate/PA, lysophosphatidate/LPA, sphingosine 1-phosphate/S1P and ceramide 1-phosphate/C1P. Has no apparent extracellular phosphatase activity and therefore most probably acts intracellularly. Also acts on N-oleoyl ethanolamine phosphate/N-(9Z-octadecenoyl)-ethanolamine phosphate, a potential physiological compound. Through dephosphorylation of these bioactive lipid mediators produces new bioactive compounds and may regulate signal transduction in different cellular processes (By similarity). Indirectly regulates, for instance, cell cycle G1/S phase transition through its phospholipid phosphatase activity (By similarity).
  Evidence for the pathway: by similarity
Member: Phospholipid phosphatase 3, gene PLPP3, UniProt Q3SZE3, EC 3.1.3.-, 3.1.3.4
  a 1,2-diacyl-sn-glycero-3-phosphate + H2O => a 1,2-diacyl-sn-glycerol + phosphate [RHEA:27429]
  1,2-dihexadecanoyl-sn-glycero-3-phosphate + H2O => 1,2-dihexadecanoyl-sn-glycerol + phosphate [RHEA:43236]
  1,2-di-(9Z-octadecenoyl)-sn-glycero-3-phosphate + H2O => 1,2-di-(9Z-octadecenoyl)-sn-glycerol + phosphate [RHEA:43244]
  a monoacyl-sn-glycero-3-phosphate + H2O => a monoacylglycerol + phosphate [RHEA:46736]
  (9Z)-octadecenoyl-sn-glycero-3-phosphate + H2O => (9Z-octadecenoyl)-glycerol + phosphate [RHEA:50884]
  sphing-4-enine 1-phosphate + H2O => sphing-4-enine + phosphate [RHEA:27518]
  an N-acylsphing-4-enine 1-phosphate + H2O => an N-acylsphing-4-enine + phosphate [RHEA:33743]
  N-(octanoyl)-sphing-4-enine-1-phosphate + H2O => N-octanoylsphing-4-enine + phosphate [RHEA:62040]
  N-(9Z-octadecenoyl)-ethanolamine phosphate + H2O => N-(9Z-octadecenoyl) ethanolamine + phosphate [RHEA:62160]
  Regulation: Magnesium-independent phospholipid phosphatase. Insensitive to N-ethylmaleimide. Inhibited by sphingosine, zinc ions and modestly by propanolol.
  Location: Cell membrane; Multi-pass membrane protein. Basolateral cell membrane; Multi-pass membrane protein. Endoplasmic reticulum membrane; Multi-pass membrane protein. Endoplasmic reticulum-Golgi intermediate compartment membrane; Multi-pass membrane protein. Golgi apparatus membrane; Multi-pass membrane protein. Golgi apparatus, trans-Golgi network membrane; Multi-pass membrane protein. Membrane raft; Multi-pass membrane protein
  Function: Magnesium-independent phospholipid phosphatase of the plasma membrane that catalyzes the dephosphorylation of a variety of glycerolipid and sphingolipid phosphate esters including phosphatidate/PA, lysophosphatidate/LPA, diacylglycerol pyrophosphate/DGPP, sphingosine 1-phosphate/S1P and ceramide 1-phosphate/C1P. Also acts on N-oleoyl ethanolamine phosphate/N-(9Z-octadecenoyl)-ethanolamine phosphate, a potential physiological compound. Has both an extracellular and an intracellular phosphatase activity, allowing the hydrolysis and the cellular uptake of these bioactive lipid mediators from the milieu, regulating signal transduction in different cellular processes. Through the dephosphorylation of extracellular sphingosine-1-phosphate and the regulation of its extra- and intracellular availability, plays a role in vascular homeostasis, regulating endothelial cell migration, adhesion, survival, proliferation and the production of pro-inflammatory cytokines (By similarity). By maintaining the appropriate levels of this lipid in the cerebellum, also ensure its proper development and function (By similarity). Through its intracellular lipid phosphatase activity may act in early compartments of the secretory pathway, regulating the formation of Golgi to endoplasmic reticulum retrograde transport carriers (By similarity).
  Function: Independently of this phosphatase activity may also function in the Wnt signaling pathway and the stabilization of beta-catenin/CTNNB1, thereby regulating cell proliferation, migration and differentiation in angiogenesis or yet in tumor growth. Also plays a role in integrin-mediated cell-cell adhesion in angiogenesis.
  Evidence for the pathway: by similarity
